L-tryptophan biosynthesis in Burkholderia mallei (strain NCTC 10229)

Class: Amino-acid biosynthesis

Sub-pathway: L-tryptophan from chorismate
Step 2 of 5: Anthranilate phosphoribosyltransferase, gene trpD (BMA10229_0942), UniProt A2RYI2, EC 2.4.2.18
  N-(5-phospho-beta-D-ribosyl)anthranilate + diphosphate = 5-phospho-alpha-D-ribose 1-diphosphate + anthranilate [RHEA:11768]
  Cofactors: Mg(2+)
  Function: Catalyzes the transfer of the phosphoribosyl group of 5-phosphorylribose-1-pyrophosphate (PRPP) to anthranilate to yield N-(5'-phosphoribosyl)-anthranilate (PRA).
  Evidence for the pathway: by sequence model
Step 4 of 5: Indole-3-glycerol phosphate synthase, gene trpC (BMA10229_0943), UniProt A2RYI3, EC 4.1.1.48
  1-(2-carboxyphenylamino)-1-deoxy-D-ribulose 5-phosphate + H(+) = (1S,2R)-1-C-(indol-3-yl)glycerol 3-phosphate + CO2 + H2O [RHEA:23476]
  Evidence for the pathway: by sequence model
Step 5 of 5: Tryptophan synthase alpha chain, gene trpA (BMA10229_1859), UniProt A2S138, EC 4.2.1.20
  (1S,2R)-1-C-(indol-3-yl)glycerol 3-phosphate + L-serine = D-glyceraldehyde 3-phosphate + L-tryptophan + H2O [RHEA:10532]
  Evidence for the pathway: by sequence model
